An enzyme

Name of this enzyme: Transferred to 2.4.3.1
EC 2.4.99.1
Class: Transferases > Glycosyltransferases > Transferring other glycosyl groups

## Comment
  Transferred entry: beta-galactoside alpha-(2,6)-sialyltransferase. Now EC 2.4.3.1, beta-galactoside alpha-(2,6)-sialyltransferase

## History
  EC 2.4.99.1 created 1972, modified 1976, modified 1986, modified 2017 (EC 2.4.99.11 created 1992, incorporated 2017), deleted 2022
